ETV6
Type: protein
Organism: Homo sapiens
Identifier: P41212
Protein name: Transcription factor ETV6

Curated causal relations that act on it:
1. ERK1/2 (protein family: MAPK3, MAPK1) down-regulates ETV6 by phosphorylation at Ser213 (DNMIRRLsPAERAQG).
  Evidence (PMID 15060146; Mus musculus, NIH-3T3 cell): Leukemia-related transcription factor TEL is negatively regulated through extracellular signal-regulated kinase-induced phosphorylation. Overexpressed TEL becomes phosphorylated in vivo by activated ERK. TEL is also directly phosphorylated in vitro by ERK. The inducible phosphorylation sites are Ser(213) and Ser(257).
2. Gbeta (protein family: GNB5, GNB3, GNB1, GNB2, GNB4) down-regulates ETV6 by phosphorylation.
  Evidence (PMID 15060146; Mus musculus; inferred from 70% family members): Tel became phosphorylated by erk on two serine residues, ser213 and ser257, in the internal domain between the hlh and ets domains. Tel lost its abilities to repress transcription through the phosphorylation.
3. MAPK1 (Mitogen-activated protein kinase 1) down-regulates ETV6 by phosphorylation at Ser257 (ESHPKPSsPRQESTR), Ser213 (DNMIRRLsPAERAQG).
  Evidence (PMID 15060146; Mus musculus, NIH-3T3 cell): Tel became phosphorylated by erk on two serine residues, ser213 and ser257, in the internal domain between the hlh and ets domains. Tel lost its abilities to repress transcription through the phosphorylation.
4. MAPK3 (Mitogen-activated protein kinase 3) down-regulates ETV6 by phosphorylation at Ser257 (ESHPKPSsPRQESTR), Ser213 (DNMIRRLsPAERAQG).
  Evidence (PMID 15060146; Mus musculus, NIH-3T3 cell): Tel became phosphorylated by erk on two serine residues, ser213 and ser257, in the internal domain between the hlh and ets domains. Tel lost its abilities to repress transcription through the phosphorylation.
5. PCSK7 (Proprotein convertase subtilisin/kexin type 7) down-regulates ETV6 by phosphorylation.
  Evidence (PMID 12435397; Homo sapiens): In vivo p38-dependent phosphorylation reduced trans-repressional abilities of tel through ets-binding consensus site
6. KDM6A (Lysine-specific demethylase 6A) represses the expression of ETV6 by transcriptional regulation.
  Evidence (PMID 29736013; Homo sapiens): Our findings reveal a dual role for UTX in suppressing acute myeloid leukaemia via repression of oncogenic ETS and upregulation of tumor suppressive GATA programs. several ETS transcription factors, including Elf4, Etv6, Erg, Fli1, Ets2, Spi1 and Elk3 were upregulated immediately after Utx loss in the preleukaemic phase